ADGRG4
Organism: Homo sapiens
Protein name: Adhesion G protein-coupled receptor G4

Ligands in cell-cell communication lists:
- Glycerol: listed by MetaLinksDB; metabolite binding; score 545
- Sulfate: listed by MetaLinksDB; metabolite binding; score 545